Candidate Homo sapiens genes, from OCR of the figure and alias matching: JAK2, STAT3, CCL2, SOCS1, SOCS3, EDN2, IL1R1, MYD88, EDNRB, LIF, NLRP3, IL16

Caption: Inflammatory signals between photoreceptor, microglia, and Müller glia. Damaged or dying photoreceptors release signal molecules that stimulate the activation of microglia and Müller glia. In Müller glia, activation of NFGR promotes TNFα production; Edn2 binds to Ednrb promotes LIF transcription; LIF binding to gp130 activates the JAK2/STAT3 pathway, which promotes Müller glial neuroprotection; IL-1β binding to IL-1R1 interferes with glutamate conversion into glutamine, resulting in elevated extracellular glutamate concentration. In microglia, activation of JAK2/STAT3 signaling stimulates the release of inflammatory molecules. SOCS1/SOCS3 act as negative feedback factors of JAK/STAT pathway; AG490 specifically inhibits JAK2. Ligands-binding to TNFR, IL-1R, and TLR stimulates NF-κB signaling cascades, promoting transcription of inflammatory genes including NLRP3, pro-IL-1β, and pro-IL-18; ATP stimulates K+ efflux via P2X7R, promoting NLRP3 inflammasome activation and the release of active caspase-1, mature IL-1β, and IL-18. Biological agents like infliximab and adalimumab provide neuroprotection by neutralizing TNFα. Anakinra blocks the biologic activity of IL-1β. AMWAP prevents NF-κB translocating into the nucleus by inhibiting IκBα degradation. NAC suppresses the activation of NLRP3. BBG and PPADS reduce the activation of the NLRP3 inflammasome via inhibiting P2X7R signaling. AMWAP, activated microglia/macrophage WAP domain protein; ASC, apoptosis-associated speck-like protein containing a CARD; ATP, adenosine triphosphate; BBG, Brilliant Blue G; CCL2, C-C Motif Chemokine Ligand 2; DAMPs, damage-associated molecular patterns; Edn2, endothelin 2; Ednrb, endothelin receptor B; HMGB1, High-mobility group box-1; HSP, heat shock protein; JAK, janus kinase; LIF, leukemia inhibitory factor; MyD88, myeloid differentiation primary response 88; NAC, N-acetylcysteine; PPADS, pyridoxal-phosphate-6-azophenyl-2’,4’-disulfonic acid; proNGF, pro-nerve growth factor; p75NTR, p75 neurotrophin receptor; STAT, signal transducer and activator of transcription; TNFR, Tumor necrosis factor receptor; TRADD, TNFR1-associated death domain protein; TRAF, TNF receptor associated factor; TLR, Toll-like receptors; TRIF, TIR-domain-containing adaptor-inducing interferon-β; xCT, core subunit of the cystine/glutamate transporter system xc-; IRAK, Interleukin-1 receptor-associated kinase.
Paper: Neuroinflammation in retinitis pigmentosa: Therapies targeting the innate immune system. Ling Zhao, et al. Front Immunol. 2022;13:1059947. PMC9647059, F1
Pathway figure: Neuroinflammation in retinitis pigmentosa: Therapies targeting the innate immune system
